Diethylhexyl Phthalate
Gadus morhua, Comparative Toxicogenomics Database, MeSH D004051

Interactions in context:
- [Ethinyl Estradiol co-treated with Chlorpyrifos co-treated with Diethylhexyl Phthalate co-treated with perfluorooctanoic acid] results in decreased expression of CYP24A1 mRNA (PMID 27388235)
- [Ethinyl Estradiol co-treated with Chlorpyrifos co-treated with Diethylhexyl Phthalate co-treated with perfluorooctanoic acid] results in increased expression of FABP1 mRNA (PMID 27388235)
- [Ethinyl Estradiol co-treated with Chlorpyrifos co-treated with Diethylhexyl Phthalate co-treated with perfluorooctanoic acid] results in decreased expression of HMGCRA mRNA (PMID 27388235)
